Reaction: H+ + NADPH + Boldenone <-> NADP+ + 5beta-Androst-1-en-17beta-ol-3-one (SABIO-RK)

Homo sapiens: Delta4-3-oxosteroid 5beta-reductase (EC 1.3.1.3), AKR1D1 (P51857). Source: Inhibition of human steroid 5beta-reductase (AKR1D1) by finasteride and structure of the enzyme-inhibitor complex (PMID 19515843).
  - H+ + NADPH + Boldenone => 5beta-Androst-1-en-17beta-ol-3-one + NADP+; recombinant; pH 6, 37 °C; kcat 1.8 s^-1, Km(Boldenone) 3.2e-06 M